Organism: Homo sapiens
Source: UniProt location, location

Members (129):
1. AK8, ARL6, B9D1, B9D2, CAMSAP3, CCDC39, CCDC66, CCSAP, CFAP100, CFAP107, CFAP126, CFAP141, CFAP144, CFAP161, CFAP20, CFAP206, CFAP210, CFAP221, CFAP251, CFAP276, CFAP300, CFAP43, CFAP45, CFAP46, CFAP52, CFAP53, CFAP54, CFAP57, CFAP68, CFAP70, CFAP73, CFAP74, CFAP77, CFAP90, CFAP91, CFAP95, CIMIP2B, CIMIP2C, CLXN, CYB5D1, CYS1, DCDC2, DNAH1, DNAH10, DNAH11, DNAH12, DNAH14, DNAH2, DNAH3, DNAH5
2. DNAH6, DNAH7, DNAH9, DNAI1, DNAI2, DNAI4, DNAL1, DNAL4, DRC1, DRC3, DRC7, DYNC2H1, DYNC2I2, DYNC2LI1, DYNLT4, EFHB, EFHC1, EFHC2, ENKD1, ENKUR, EYS, GAS8, HYDIN, IFT80, INPP5E, KATNIP, LCA5, MARK4, MNS1, NEK8, NME7, NME9, NPHP1, NUBP1, NUBP2, ODAD1, ODAD2, ODAD3, ODAD4, PACRG, PIERCE1, PIERCE2, RAB8A, RIBC2, RP1, RP1L1, RPGRIP1L, RSPH1, RSPH10B, RSPH10B2
3. RSPH3, RSPH4A, RSPH9, SAXO1, SEPTIN7, SPACA9, SPAG16, SPAG6, SPAG8, SPATA7, SPEF1, STK36, TEKT1, TEKT2, TEKT3, TEKT4, TEKTIP1, TOGARAM1, TPGS1, TRAF3IP1, TTC21B, TTLL1, TTLL3, TTLL6, TTLL8, USP9X, WDPCP, WDR11, WDR35

Category: Cilium axoneme